SynGO synapse annotation of RAC1
Organism: Homo sapiens
Type: Gene Ontology causal activity model
Rationale: Fig.2 Active Rac1 visualized in spine with FRET probe.. Experimental description: - Species of the overexpressed raichu Rac1 is not stated in the paper: "All FRET probes were kindly provided by Dr. Michiyuki Matsuda (Osaka University, Osaka, Japan)". Matsuda lab was contacted for species information ([e-mail address] , dd 12/12/2017)
Gene products: RAC1

Annotated activities:
1. activity of RAC1 [cell-based assay, confocal microscopy, over expression analysis: PMID 15800193]
   occurs in: postsynapse (part of glutamatergic synapse (part of hippocampal formation)) [PMID 15800193]